Drug group: Serotonin antagonist and reuptake inhibitor (SARI)
KEGG drug group DG03056

## Class
Neuropsychiatric agent

## Members
Trazodone
D08626  Trazodone (INN)
D00820  Trazodone hydrochloride (JAN/USP)  <JP/US>
